Reaction: alpha-D-Glucose 6-phosphate <-> beta-D-Glucose 6-phosphate (SABIO-RK)

Saccharomyces cerevisiae: enzyme. Source: Quantitative determination of the anomerase activity of glucosephosphate isomerase frombaker`s yeast (PMID 236482).
  alpha-D-Glucose 6-phosphate => beta-D-Glucose 6-phosphate
Saccharomyces cerevisiae: glucose-6-phosphate 1-epimerase (EC 5.1.3.15), PGI1 (P12709). Source: Quantitative determination of the anomerase activity of glucosephosphate isomerase frombaker`s yeast (PMID 236482).
  alpha-D-Glucose 6-phosphate => beta-D-Glucose 6-phosphate